Regulon: YjiR regulon
Species: Erwinia carotovora subsp. atroseptica SCRI1043
Database: RegPrecise 3
Regulator family: GntR/MocR
Regulator locus tag: ECA0227
Regulog: YjiR - Enterobacteriales
Regulator type: Transcription factor
Size: 1 genes in 1 operons
Method: comparative genomics reconstruction; positions are relative to the first gene's start codon

Regulated operons:
- yjiS. Site: TACAGAT-(17)-TTCAGAT-(13)-ATCTGTA-(23)-GTCTGTA at -135 (score 16.4). Genes: yjiS (ECA0226): putative cytoplasmic protein of unknown function DUF1127.
